msd-4 (WB:WBGene00016447)
Organism: Caenorhabditis elegans
Type: Gene Ontology causal activity model

Other statements:
- msd-2 (located in cell body (part of sperm)) [direct assay: PMID 15975936]
- msd-2 (located in pseudopodium (part of sperm)) [direct assay: PMID 15975936]